mutacin V
KEGG ortholog K20323
Symbol: nlmC, cipB

Pathways
- Quorum sensing (map02024)

References
- Dufour D et al. Regulation of the competence pathway as a novel role associated with a streptococcal bacteriocin. J Bacteriol 193:6552-9 (2011) doi:10.1128/JB.05968-11
